Medroxyprogesterone
Mus musculus, Comparative Toxicogenomics Database, MeSH D008525

Effects on cell and tissue processes:
- [2-chloroethyl ethyl sulfide affects metabolic process] which results in increased abundance of Medroxyprogesterone, in Plasma (PMID 34534560)
